Text mining of the figure suggests these Homo sapiens genes: PFKFB3, IL4, IL13, STAT6

Caption: Divergent Mitochondrial and Metabolic Pathways Underlying M1 and M2 Phenotypes. M1 macrophages (pro-inflammatory) undergo a metabolic shift toward aerobic glycolysis, driven by hypoxia-inducible factor-1α (HIF-1α) stabilization and upregulation of 6-phosphofructo-2-kinase/fructose-2,6-bisphosphatase 3 (PFKFB3). This process limits mitochondrial tricarboxylic acid (TCA) cycle activity, increases lactate production, and elevates reactive oxygen species (ROS), thereby activating nuclear factor-κB (NF-κB) and promoting pro-inflammatory gene expression. In contrast, M2 macrophages (anti-inflammatory) rely on fatty-acid oxidation (FAO) and oxidative phosphorylation (OXPHOS). Stimulation by interleukin-4/interleukin-13 (IL-4/IL-13) activates the signal transducer and activator of transcription 6 (STAT6) pathway, enhancing carnitine palmitoyltransferase 1 (CPT1)-dependent mitochondrial respiration and peroxisome proliferator-activated receptor-γ (PPARγ) activity. This efficient bioenergetic state supports long-term reparative functions, including tissue remodeling and efferocytosis
Paper: Oncometabolites and Hypoxia-Regulated Exosomes Shape HIF-Driven Macrophage Programs Across Type 2 Diabetes, Atherosclerosis, and Cancer. Antonina Nowinka, et al. Int J Mol Sci. 2026 Mar;27(5). PMC12984892, F3
Pathway figure: Divergent Mitochondrial and Metabolic Pathways Underlying M1 and M2 Phenotypes
